EC 1.14.13.96: 5beta-cholestane-3alpha,7alpha-diol 12alpha-hydroxylase (BRENDA)
Synonyms: 12-alpha-hydroxylase, 12alpha-hydroxylase CYP8B1, 12alpha-hydroxylase gene, 5beta-cholestane-3alpha,7alpha-diol 12alpha-monooxygenase, CYP8B1, cytochrome P-450 LM4, cytochrome P450 8B1, More, sterol 12alpha hydroxylase, sterol 12alpha-hydroxylase, sterol 12alpha-hydroxylase CYP8B1, sterol 12alpha-hydroxylase/CYP8b1